Curated chemical-gene interactions, Comparative Toxicogenomics Database
Organism: Homo sapiens

Effects on cell and tissue processes:
- Esomeprazole promotes the reaction [the compound results in decreased cellular metabolic process], in Breast, Cell Line, Tumor (PMID 34871754)
- Esomeprazole promotes the reaction [the compound results in decreased cellular metabolic process], in Stomach, Cell Line, Tumor (PMID 34871754)
- Esomeprazole promotes the reaction [the compound results in decreased cellular metabolic process], in Ovary, Cell Line, Tumor (PMID 34871754)
- the compound results in decreased cellular metabolic process, in Breast, Cell Line, Tumor (PMID 34871754)
- the compound results in decreased cellular metabolic process, in Stomach, Cell Line, Tumor (PMID 34871754)
- the compound results in decreased cellular metabolic process, in Ovary, Cell Line, Tumor (PMID 34871754)
- Lansoprazole promotes the reaction [the compound results in decreased cellular metabolic process], in Breast, Cell Line, Tumor (PMID 34871754)
- Lansoprazole promotes the reaction [the compound results in decreased cellular metabolic process], in Stomach, Cell Line, Tumor (PMID 34871754)
- Lansoprazole promotes the reaction [the compound results in decreased cellular metabolic process], in Ovary, Cell Line, Tumor (PMID 34871754)
- Omeprazole promotes the reaction [the compound results in decreased cellular metabolic process], in Breast, Cell Line, Tumor (PMID 34871754)
- Omeprazole promotes the reaction [the compound results in decreased cellular metabolic process], in Stomach, Cell Line, Tumor (PMID 34871754)
- Omeprazole promotes the reaction [the compound results in decreased cellular metabolic process], in Ovary, Cell Line, Tumor (PMID 34871754)
- [the compound binds to monomethyl auristatin E] which results in decreased cytoplasmic microtubule organization, in MCF-7 Cells (PMID 33852878)
- [the compound binds to monomethyl auristatin E] which results in decreased microtubule polymerization or depolymerization, in MCF-7 Cells (PMID 33852878)
- [the compound binds to monomethyl auristatin E] which results in decreased mitotic spindle organization, in MCF-7 Cells (PMID 33852878)
- [the compound binds to monomethyl auristatin E] which results in increased negative regulation of cell population proliferation, in MCF-7 Cells (PMID 33852878)
- [the compound binds to monomethyl auristatin E] which results in increased regulation of cell cycle, in MCF-7 Cells (PMID 33852878)
- the compound results in decreased response to xenobiotic stimulus, in MCF-7 Cells (PMID 33852878)
- [the compound results in decreased response to xenobiotic stimulus] which results in decreased susceptibility to monomethyl auristatin E, in MCF-7 Cells (PMID 33852878)

Compound: Immunoconjugates (MeSH D018796)
